Reaction: N-terminal L-seryl-[histone H4] + acetyl-CoA = N-terminal N(alpha)-acetyl-L-seryl-[histone H4] + CoA
Not balanced or not checked.

The same reaction in each source database:
- Rhea: N-terminal L-seryl-[histone H4] + acetyl-CoA = N-terminal N(alpha)-acetyl-L-seryl-[histone H4] + CoA + H(+)

Names: N-terminal L-serine N(alpha)-acetyltransferase NatD
EC numbers: 2.3.1.257 (N-terminal L-serine N(alpha)-acetyltransferase NatD)
Source identifiers: Rhea 50596
MetaNetX MNXR169532
